abivertinib
Homo sapiens, Comparative Toxicogenomics Database, MeSH C000630672

Abivertinib binds to protein:
- CD274 (PMID 39418845)

Effects on cell and tissue processes:
- abivertinib results in decreased cellular metabolic process, in Hep G2 Cells (PMID 39418845)
- abivertinib results in decreased cellular metabolic process, in Jurkat Cells (PMID 39418845)
